MNXR201829: reaction in the MetaNetX namespace

Reaction: scyllo-inositol [side 1] + 2 Na(+) [side 1] = scyllo-inositol [side 2] + 2 Na(+) [side 2]
Mass and charge balanced. Transport between compartments.
Compounds:
- scyllo-inositol (MNXM1371100; chebi:10642), C6H12O6, charge 0, SMILES O[C@H]1[C@H](O)[C@@H](O)[C@H](O)[C@@H](O)[C@@H]1O
- Na(+) (MNXM27; chebi:29101), Na, charge 1, SMILES [Na+]

The same reaction in each source database:
- Rhea 72991: scyllo-inositol(out) + 2 Na(+)(out) = scyllo-inositol(in) + 2 Na(+)(in)
